LPS lipid A biosynthesis in Sinorhizobium medicae (strain WSM419) (Ensifer medicae)

Class: Bacterial outer membrane biogenesis

Member: Bifunctional protein GlmU, gene glmU (Smed_1405), UniProt A6U9C1, EC 2.7.7.23, 2.3.1.157
  alpha-D-glucosamine 1-phosphate + acetyl-CoA = N-acetyl-alpha-D-glucosamine 1-phosphate + CoA + H(+) [RHEA:13725]
  N-acetyl-alpha-D-glucosamine 1-phosphate + UTP + H(+) = UDP-N-acetyl-alpha-D-glucosamine + diphosphate [RHEA:13509]
  Cofactors: Mg(2+)
  Location: Cytoplasm
  Evidence for the pathway: by sequence model
Member: UDP-3-O-acylglucosamine N-acyltransferase, gene lpxD (Smed_1139), UniProt A6U8L0, EC 2.3.1.191
  a UDP-3-O-[(3R)-3-hydroxyacyl]-alpha-D-glucosamine + a (3R)-hydroxyacyl-[ACP] = a UDP-2-N,3-O-bis[(3R)-3-hydroxyacyl]-alpha-D-glucosamine + holo-[ACP] + H(+) [RHEA:53836]
  Function: Catalyzes the N-acylation of UDP-3-O-acylglucosamine using 3-hydroxyacyl-ACP as the acyl donor. Is involved in the biosynthesis of lipid A, a phosphorylated glycolipid that anchors the lipopolysaccharide to the outer membrane of the cell.
  Evidence for the pathway: by sequence model
